Organism: Gallus gallus

Steps in order:

Step 1. Phosphorylation of MKK4 by activated TAK1
Inputs: 2 ATP + MAP2K4
Outputs: 2 ADP + phosphorylated MKK4 (MAP2K4)
Compartment: cytosol
Catalysed by: Activated chicken TAK1 complexes, protein serine/threonine kinase activity (active unit: phosphorylated TAK1 (MAP3K7)) (EC 2.7.11.-)
Phosphorylation of MKK4 and MKK7 by TAK1 occurs at the typical Ser-Xaa-Ala-Xaa-Thr motif in their activation loops.
Residues involved in activation of these protein kinases correspond to human Ser271, Thr275 in MKK7 and Ser257, Thr261 in MKK4.
Cell lines lacking MKK4 exhibit defective activation of JNK and AP-1 dependent transcription activity in response to some cellular stresses; JNK and p38 MAPK activities were decreased by around 80% and 20%, respectively, following the deletion of the mkk4 gene.
Chicken MKK4 protein as confirmed by mRNA sequence shows 96% identity to human MKK4 (UniProtKB sequence data using NCBI BLASTP 2.2.20). Multiple sequence alignment of the proteins by ClustalW demonstrated that chicken MKK4 serine residue 224 and threonine 228 correspond to human Ser257 and Thr261, that are required for the activation.
Since no MKK7 ortholog was identified in the chicken genome, only chicken MKK4 protein is annotated in the chicken JNK pathway as a homolog of the well characterized human MKK4 / MKK7 proteins.
Where:
  phosphorylated MKK4 (MAP2K4): with O-phospho-L-serine, O-phospho-L-threonine
  Activated chicken TAK1 complexes = any of pUB-TRAF6:TAB2:TAB3:TAB1:free K63-pUb chain:phospho TAK1, p-IRAK2: pUb_oligo TRAF6 : phospho TAK1 :TAB1 : TAB2/TAB3 : K63linked free pUb chain
  pUB-TRAF6:TAB2:TAB3:TAB1:free K63-pUb chain:phospho TAK1 = complex of 2 K63_polyubiquitin chain, 2 pUb_TRAF6, 2 TAB2 (ENSGALP00000020155), 2 TAB3 (MAP3K7IP3), 2 TAB1 (RCJMB04_15c17), 2 phosphorylated TAK1 (MAP3K7)
  pUb_TRAF6 = complex of TRAF6, K63_polyubiquitin chain
  phosphorylated TAK1 (MAP3K7): with 2 x O-phospho-L-threonine
  p-IRAK2: pUb_oligo TRAF6 : phospho TAK1 :TAB1 : TAB2/TAB3 : K63linked free pUb chain = complex of 2 free K63_polyubiquitin chain, 2 TAB1 (RCJMB04_15c17), 2 chicken TAB2/TAB3, pUb oligo TRAF6 : p-IRAK2, 2 phosphorylated TAK1 (MAP3K7)
  chicken TAB2/TAB3 = any of TAB2 (ENSGALP00000020155), TAB3 (MAP3K7IP3)
  pUb oligo TRAF6 : p-IRAK2 = complex of phosphorylated IRAK2 (RCJMB04_29d24), 3 K63 linked pUb TRAF6
  phosphorylated IRAK2 (RCJMB04_29d24): with 2 x phosphorylated residue
  K63 linked pUb TRAF6 = complex of K63-linked Ub TRAF6, K63 polyubiquitin chain
  K63-linked Ub TRAF6: with ubiquitinylated lysine
References, PMID: 15837794, 16186825, 8533096, 17875933
Follows, from another pathway: Activation of recruited TAK1 within the complex p-IRAK2: pUb-TRAF6:TAB2/TAB3:TAB1:TAK1; Activation of recruited TAK1
Leads to: step 2

Step 2. MKK4 phosphorylates JNK
Inputs: 2 ATP + JNK homologs
Outputs: 2 ADP + phosphorylated JNK homologs
Compartment: cytosol
Catalysed by: phosphorylated MKK4 (MAP2K4), protein serine/threonine/tyrosine kinase activity (active unit: phosphorylated MKK4 (MAP2K4)) (EC 2.7.12.1)
Activated JNK kinases (MKK4 and MKK7) phosphorylate threonine and tyrosine residues in the characteristic Thr-Pro-Tyr phosphoacceptor loop of each JNK isoform.
Chicken JNK2(MAPK9) shows 98% identity with human JNK2 (UniProtKB sequence data using NCBI BLASTP 2.2.20). Multiple sequence alignment of the human, mouse and chicken JNK2 proteins by ClustalW showed that Thr183 and Tyr185 residues, that are responsible for the JNK activation in human, are identical for all three orthologs.
Other chicken JNK isoforms JNK1(MAPK8) and JNK3(MAPK10), whose existence is confirmed at the transcript level, share 99% and 95% amino-acid sequence identity with their human counterparts respectively.
Where:
  JNK homologs = any of MAPK9_(JNK2), MAPK10, MAPK8
  phosphorylated JNK homologs = any of phosphorylated MAPK9_(JNK2), phosphorylated MAPK10, phosphorylated MAPK8
  phosphorylated MAPK9_(JNK2): with O-phospho-L-threonine at 183, O4'-phospho-L-tyrosine at 185
  phosphorylated MAPK10: with O-phospho-L-threonine, O4'-phospho-L-tyrosine
  phosphorylated MAPK8: with O-phospho-L-threonine, O4'-phospho-L-tyrosine
References, PMID: 16186825, 17875933
Leads to: step 3

Step 3. Activated JNK migrates to the nucleoplasm
Inputs: phosphorylated JNK homologs [cytosol]
Outputs: phosphorylated JNK homologs [nucleoplasm]
Shortly after phosphorylation JNKs are translocated to nucleus where they associate and activate their target transcription factors.
References, PMID: 9195981, 13130464, 12193592
Leads to: step 4

Step 4. Activation and dimerization of c-JUN in the nucleus
Inputs: 2 c-JUN + 4 ATP
Outputs: activated c-JUN dimer + 4 ADP
Compartment: nucleoplasm
Catalysed by: phosphorylated JNK homologs, JUN kinase activity (active unit: phosphorylated MAPK10, phosphorylated MAPK8, phosphorylated MAPK9_(JNK2)) (EC 2.7.11.24)
Negative regulators: MAPK phosphatases
Shortly after phosphorylation JNKs are translocated to nucleus where they associate and activate their target transcription factors.
Where:
  activated c-JUN dimer = complex of 2 phosphorylated c-JUN
  phosphorylated c-JUN: with O-phospho-L-serine at 63, O-phospho-L-serine at 73
  MAPK phosphatases = any of MKP1, DUSP4(1-375), MKP3(1-382), MKP5 (RCJMB04_18i8), DUSP16, DUSP3, DUSP5, DUSP8, DUSP14
References, PMID: 18793328

Members (20): DUSP14, DUSP16, DUSP3, DUSP4, DUSP5, DUSP8, ENSGALP00000020155, JUN, MAP2K4, MAP3K7, MAP3K7IP3, MAPK10, MAPK8, MAPK9, MKP1, MKP3, RCJMB04_15c17, RCJMB04_18i8, RCJMB04_29d24, TRAF6

These steps make up the pathway: Activated TAK1 mediates Jun kinases (JNK) phosphorylation and activation
Reactome R-GGA-437986; GO: JNK cascade (GO:0007254)

Part of: MAPK activation in TLR cascade

C-Jun NH2 terminal kinases are stress activated MAPKs, also known as SAPKs. The JNK pathway is activated by heat shock, or inflammatory cytokines, or UV radiation. The JNKs are encoded by at least three genes: JNK1/SAPK-gamma, JNK2/SAPK-alpha and JNK3/ SAPK-beta.
Activation of JNKs is mediated by activated TAK1 which phosphorylates two dual specificity enzymes MKK4 (MAPK kinase 4) and MKK7(MAPK kinase 7).
References, PMID: 7839144, 11057897, 12471242, 11460167, 16186825, 15837794, 9162092, 8533096